# Michelalbine
KEGG compound C16997

## Properties
* Formula: C17H15NO3
* Exact mass: 281.1052
* Mol weight: 281.30

## Cross-references
* PubChem: 96023483
* ChEBI: 80850
* KNApSAcK: C00027444
* NIKKAJI: J15.078I
